NPTXR (Homo sapiens): relations recorded in Comparative Toxicogenomics Database
Pathway Commons computed the links between genes from records about chemicals. Many just mean that two genes share a chemical or a treatment in the cited papers.

NPTXR has its expression controlled by NOG [PMID 27188386]; TGFB1 [PMID 30165855].
NPTXR is affected by 17beta-estradiol [PMID 20823114, 30165855]; 2,2',5,5'-tetrachlorobiphenyl [PMID 36804509]; CGP 52608 [PMID 28238834]; N(alpha)-methyl-L-tryptophan [PMID 31054353]; N-Nitrosopyrrolidine [PMID 32234424]; Resveratrol [PMID 23557933]; acrylamide [PMID 32763439]; amiodarone [PMID 19774075]; aristolochic acid A [PMID 33212167]; benzo[a]pyrene [PMID 27901495, 30157460, 32234424, 32417428]; bisphenol A [PMID 30903817, 31601247]; bucladesine [PMID 20823114]; cyclosporin A [PMID 25562108, 27989131]; dorsomorphin [PMID 27188386]; entinostat [PMID 27188386]; lead(0) [PMID 28903495]; medroxyprogesterone acetate [PMID 20823114]; methotrexate [PMID 24449571]; paracetamol [PMID 29067470, 33387578]; phenylmercury acetate [PMID 26272509, 27188386]; silicon dioxide [PMID 25895662]; sodium arsenite [PMID 28589171, 34032870, 37682722]; sunitinib [PMID 31533062]; triclosan [PMID 30510588]; valproic acid [PMID 23179753, 25979313, 28001369, 29154799, 37505509].
NPTXR is in a complex with RORA.